MNXR197395: reaction in the MetaNetX namespace

Reaction: 2,6-dihydroxynicotinate (MNXM1369055) + O2 (MNXM735438) + H2O (WATER) = CO2 (MNXM13) + H(+) (MNXM1) + formate (MNXM39) + maleamate (MNXM902)
Mass and charge balanced.
Compounds:
- 2,6-dihydroxynicotinate (MNXM1369055; chebi:58780), C6H4NO4, charge -1, SMILES O=C([O-])C1=CC=C(O)N=C1O
- O2 (MNXM735438; chebi:15379), O2, charge 0, SMILES O=O
- H2O (WATER; mnx:WATER), H2O, charge 0, SMILES [H]O[H]
- CO2 (MNXM13; chebi:16526), CO2, charge 0, SMILES O=C=O
- H(+) (MNXM1; mnx:PROTON), H, charge 1, SMILES [H+]
- formate (MNXM39; chebi:15740), CHO2, charge -1, SMILES [H]C(=O)[O-]
- maleamate (MNXM902; chebi:16146), C4H4NO3, charge -1, SMILES NC(=O)/C=C\C(=O)[O-]

The same reaction in each source database:
- KEGG R07983: 2,6-Dihydroxynicotinate + H2O + Oxygen <=> Maleamate + CO2 + Formate
- MetaCyc RXN-7586: 2,6-dihydroxynicotinate + dioxygen + H2O => H+ + maleamate + formate + CO2
